Organism: Homo sapiens
Modification: phosphorylation

Substrates and sites (the sources may list a subunit or partner of the modifying enzyme):
1. ABL1: Tyr70 [PhosphoSite]; Tyr89 [KEA, PhosphoSite; PMID 16912036]; Tyr115 [PhosphoSite]; Tyr128 [PhosphoSite]; Tyr134 [HPRD, KEA, PhosphoSite, phosphoELM; PMID 12522270]; Tyr139 [PhosphoSite]; Tyr147 [KEA, PhosphoSite; PMID 16912036]; Tyr158 [KEA, PhosphoSite; PMID 16912036]; Tyr172 [PhosphoSite]; Tyr185 [PhosphoSite]; Tyr191 [KEA, PhosphoSite; PMID 16912036]; Tyr204 [HPRD, KEA, PhosphoSite, phosphoELM; PMID 12522270]; Tyr215 [PhosphoSite]; Tyr226 [NCI-PID, PhosphoSite, Sparser; PMID 11847100, 16076903, 16787943, 18775435]; Tyr234 [KEA, PhosphoSite; PMID 16912036]; Tyr245 [HPRD, PhosphoSite, phosphoELM]; Tyr393 [NCI-PID, PhosphoSite; PMID 11847100, 16076903, 16787943]; Tyr412 [HPRD, PhosphoSite, phosphoELM]
2. ADAM15: Tyr715 [KEA, PhosphoNetworks, PhosphoSite, SIGNOR, dbPTM, phosphoELM; PMID 11741929]; Tyr735 [SIGNOR, dbPTM; PMID 11741929]
3. ALOX5: Tyr43 [PhosphoSite]; Tyr54 [PhosphoSite]; Tyr95 [PhosphoSite]
4. BCR: Tyr177 [HPRD, KEA, PhosphoNetworks, PhosphoSite, dbPTM, phosphoELM; PMID 12522270, 16497976, 8955135, 9178913, 9407116, 10405761, 12124177, 7529874, 18083107, 19690332, 16912036]
5. CBL: Tyr731 [HPRD, KEA, PhosphoNetworks, PhosphoSite, phosphoELM; PMID 10092522, 10799548, 11239464, 11994282, 9890970, 10934191, 12604776, 9525940]
6. CSF3R: Tyr752 [HPRD, KEA, SIGNOR; PMID 9790917]; Tyr779 [HPRD, KEA, PhosphoSite, phosphoELM; PMID 9790917]; Tyr787 [HPRD, KEA, SIGNOR; PMID 8547634, 9790917]; Tyr814 [HPRD, KEA, PhosphoSite, phosphoELM; PMID 8547634, 9790917]
7. DOK2: Tyr271 [HPRD, KEA, PhosphoSite, phosphoELM; PMID 10428862]; Tyr299 [HPRD, KEA, PhosphoSite, phosphoELM; PMID 10428862, 16497976, 19901323]; Tyr345 [HPRD, KEA, PhosphoSite, phosphoELM; PMID 10428862]
8. ELMO1: Tyr18 [HPRD, KEA, PhosphoSite, SIGNOR, dbPTM, phosphoELM; PMID 15952790]; Tyr31 [KEA; PMID 15952790]; Tyr216 [HPRD, KEA, PhosphoSite, REACH, SIGNOR, dbPTM, phosphoELM; PMID 15952790, 26205662]; Tyr240 [KEA; PMID 15952790]; Tyr395 [HPRD, KEA, PhosphoSite, REACH, SIGNOR, dbPTM, phosphoELM; PMID 15952790, 26205662]; Tyr511 [HPRD, KEA, PhosphoSite, SIGNOR, Sparser, dbPTM, phosphoELM; PMID 15952790, 26205662]; Tyr720 [HPRD, KEA, PhosphoSite, SIGNOR, dbPTM, phosphoELM; PMID 15952790]
9. [this protein]: Tyr51 [HPRD, KEA, PhosphoSite, SIGNOR; PMID 10934191]; Tyr209 [HPRD, KEA, PhosphoSite, phosphoELM; PMID 10644735]; Tyr410 [KEA; PMID 16497976]; Tyr411 [HPRD, KEA, PhosphoSite, SIGNOR, phosphoELM; PMID 11976726, 16497976, 17016520, 19664994, 9407116, 10644735, 10934191]; Tyr521 [KEA; PMID 16497976]; Tyr522 [HPRD, KEA, PhosphoSite, SIGNOR, phosphoELM; PMID 10644735, 11976726, 10934191]
10. PLCG1: Tyr771 [HPRD, KEA, PhosphoSite, SIGNOR, phosphoELM; PMID 15144186, 16497976, 1689310, 17016520, 17389395, 20068231, 7682059, 8657103, 12601080, 15592455, 16038803, 1708307]; Tyr783 [HPRD, KEA, PhosphoSite, SIGNOR, phosphoELM; PMID 16497976, 1689310, 17016520, 17389395, 20068231, 7682059, 8657103, 8885868, 12601080, 16038803, 16126727, 16153436, 1708307]; Tyr1253 [HPRD, KEA, SIGNOR; PMID 15144186, 17016520, 17389395, 18707149, 20068231, 7682059, 8885868, 12601080, 1689310, 17081983, 1708307]; Tyr1254 [HPRD, KEA, PhosphoSite, phosphoELM; PMID 12601080, 15144186, 1689310, 17081983, 1708307, 7682059, 8885868]
11. PLCG2: Tyr753 [HPRD, KEA, PhosphoSite, SIGNOR, phosphoELM; PMID 12181444, 15144186, 7682059]; Tyr759 [HPRD, KEA, PhosphoSite, SIGNOR, phosphoELM; PMID 12181444, 16497976, 19901323, 7682059, 11507089, 11606584, 14656219]
12. RAPGEF1: Tyr504 [HPRD, KEA, PhosphoSite, SIGNOR, dbPTM, phosphoELM; PMID 10318861, 12734187, 14551197, 15320955, 24396067]; Tyr522 [HPRD, KEA, PhosphoNetworks, PhosphoSite, phosphoELM; PMID 10318861, 12734187, 14551197, 15320955]
13. STAT3: Tyr704 [HPRD, KEA; PMID 10918587, 11294897, 11350938, 11940572, 12244095, 12576423, 12626508, 14551213, 17016520, 17389395, 19901323, 8626374]; Tyr705 [HPRD, KEA, NCI-PID, PhosphoSite, SIGNOR, phosphoELM; PMID 10918587, 11294897, 11350938, 11940572, 12244095, 12576423, 12626508, 14551213, 16497976, 17016520, 17389395, 19901323, 8626374, 11429593, 11850821, 15592455, 8272872, 9083098, 9305919, 9566874, 9582023, 10815799, 11404481, 9344858, 9484840]
14. STAT5A: Tyr694 [PhosphoSite]
15. STAT5B: Tyr699 [HPRD, KEA, PhosphoSite, REACH, RLIMS-P, Sparser, dbPTM, phosphoELM; PMID 10830280, 11751923, 12411494, 17997837, 18083107]
16. TBK1: Tyr354 [PhosphoSite, RLIMS-P, SIGNOR; PMID 28618271]; Tyr394 [PhosphoSite, SIGNOR; PMID 28618271]
17. TP73: Tyr28 [PhosphoSite, REACH, RLIMS-P, dbPTM; PMID 17535448]
18. WAS: Tyr291 [HPRD, KEA, PhosphoNetworks, PhosphoSite, SIGNOR, Sparser, dbPTM, phosphoELM; PMID 10068673, 12235133, 12769846, 16497976, 18088087, 19901323, 9742969, 12769847, 15592455, 14707117, 18083107, 19690332]

Enzyme: HCK
Protein name: Tyrosine-protein kinase HCK